crocetin glucosyltransferase
Rhea reaction RHEA:31471

Enzyme classification: EC 2.4.1.271, crocetin glucosyltransferase
Equation: beta-D-gentiobiosyl crocetin + UDP-alpha-D-glucose = beta-D-gentiobiosyl beta-D-glucosyl crocetin + UDP
Left side:
- beta-D-gentiobiosyl crocetin [β-D-gentiobiosyl crocetin(1−)]: CHEBI:62770; formula C32H43O14, charge -1; SMILES CC(/C=C/C=C(\C)C(=O)[O-])=C\C=C\C=C(C)\C=C\C=C(/C)C(=O)O[C@@H]1O[C@H](CO[C@@H]2O[C@H](CO)[C@@H](O)[C@H](O)[C@H]2O)[C@@H](O)[C@H](O)[C@H]1O
- UDP-alpha-D-glucose [UDP-α-D-glucose(2−)]: CHEBI:58885; formula C15H22N2O17P2, charge -2; SMILES O=c1ccn([C@@H]2O[C@H](COP(=O)([O-])OP(=O)([O-])O[C@H]3O[C@H](CO)[C@@H](O)[C@H](O)[C@H]3O)[C@@H](O)[C@H]2O)c(=O)[nH]1
Right side:
- beta-D-gentiobiosyl beta-D-glucosyl crocetin [β-D-gentiobiosyl β-D-glucosyl crocetin]: CHEBI:62771; formula C38H54O19, charge 0; SMILES CC(/C=C/C=C(\C)C(=O)O[C@@H]1O[C@H](CO)[C@@H](O)[C@H](O)[C@H]1O)=C\C=C\C=C(C)\C=C\C=C(/C)C(=O)O[C@@H]1O[C@H](CO[C@@H]2O[C@H](CO)[C@@H](O)[C@H](O)[C@H]2O)[C@@H](O)[C@H](O)[C@H]1O
- UDP [UDP(3−)]: CHEBI:58223; formula C9H11N2O12P2, charge -3; SMILES O=c1ccn([C@@H]2O[C@H](COP(=O)([O-])OP(=O)([O-])[O-])[C@@H](O)[C@H]2O)c(=O)[nH]1
Reaction SMILES (left to right): CC(/C=C/C=C(\C)C(=O)[O-])=C\C=C\C=C(C)\C=C\C=C(/C)C(=O)O[C@@H]1O[C@H](CO[C@@H]2O[C@H](CO)[C@@H](O)[C@H](O)[C@H]2O)[C@@H](O)[C@H](O)[C@H]1O.O=C1C=CN([C@@H]2O[C@H](COP(=O)([O-])OP(=O)([O-])O[C@H]3O[C@H](CO)[C@@H](O)[C@H](O)[C@H]3O)[C@@H](O)[C@H]2O)C(=O)N1>>CC(/C=C/C=C(\C)C(=O)O[C@@H]1O[C@H](CO)[C@@H](O)[C@H](O)[C@H]1O)=C\C=C\C=C(C)\C=C\C=C(/C)C(=O)O[C@@H]1O[C@H](CO[C@@H]2O[C@H](CO)[C@@H](O)[C@H](O)[C@H]2O)[C@@H](O)[C@H](O)[C@H]1O.O=C1C=CN([C@@H]2O[C@H](COP(=O)([O-])OP(=O)([O-])[O-])[C@@H](O)[C@H]2O)C(=O)N1
Status: approved, chemically balanced.
Cross-references: MetaCyc RXN-8475; KEGG R09759

Enzymes curated in Swiss-Prot (3 proteins, 2 organisms):
- Crocus sativus (Saffron crocus): GLT3, Crocetin glucosyltransferase 3 (Q6WFW1; experimental); GLT2, Crocetin glucosyltransferase 2 (Q6X1C0; experimental; PMID:15605174)
- Gardenia jasminoides (Cape jasmine) (Gardenia augusta): UGT75L6, Crocetin glucosyltransferase, chloroplastic (F8WKW0; experimental; PMID:22569263)

Literature: PMID:15605174, PMID:22569263
